leucine-rich repeat-containing protein 45
KEGG ortholog K25401
Symbol: LRRC45

Genes in model organisms:
- Homo sapiens (human): LRRC45
- Rattus norvegicus (rat): Lrrc45
